ALOX5, arachidonate 5-lipoxygenase (Macaca mulatta)
===================================================

Lipid-related gene in the LIPID MAPS Proteome Database (LMP013781). Gene ID 707926. UniProt F6YPK7.

Alternate names: arachidonate 5-lipoxygenase;
Map Location: chromosome:9
Cofactor: Note=Iron. ;
Similarity: Belongs to the lipoxygenase family.
Similarity: Contains PLAT domain.
Similarity: Contains lipoxygenase domain.
KEGG pathways: Arachidonic acid metabolism; Metabolic pathways; Ovarian steroidogenesis; Serotonergic synapse; Toxoplasmosis
GO function: arachidonate 5-lipoxygenase activity (IEA); iron ion binding (IEA)
GO process: leukotriene biosynthetic process (IEA); leukotriene production involved in inflammatory response (IEA)
GO component: cytosol (IEA); extracellular space (IEA); nuclear envelope lumen (IEA); nuclear matrix (IEA); nuclear membrane (IEA)
Domains: Lipase/lipooxygenase, PLAT/LH2; Lipoxygenase; Lipoxygenase, C-terminal; Lipoxygenase, conserved site; Lipoxygenase, iron binding site; Lipoxygenase, mammalian; PLAT/LH2 domain